# Adora2a
Organism: Mus musculus
Protein name: Adenosine receptor A2a

Ligands in cell-cell communication lists:
1. Entpd1 (Ectonucleoside triphosphate diphosphohydrolase 1): listed by CellChatDB v2, LIANA mouse consensus, OmniPath ligrecextra; CD39 signalling; cell-cell contact; PMID 21677139
2. Nampt (Nicotinamide phosphoribosyltransferase): listed by LIANA mouse consensus, NicheNet v1, Yuzwa 2016; predicted
3. Adcyap1 (Pituitary adenylate cyclase-activating polypeptide): listed by NicheNet v1; predicted
4. Adenosine: listed by MEBOCOST; metabolite receptor; PMID 34255555, 29298852, 28598776, 23956030, 27747290, 17616786, 19635551
5. Adm (Pro-adrenomedullin): listed by NicheNet v1; predicted
6. Adm2 (Protein ADM2): listed by NicheNet v1; predicted
7. Ado (2-aminoethanethiol dioxygenase): listed by LIANA mouse consensus
8. Avp (Vasopressin-neurophysin 2-copeptin): listed by NicheNet v1; predicted
9. Calca (Calcitonin gene-related peptide 1): listed by NicheNet v1; predicted
10. Calcb (Calcitonin gene-related peptide 2): listed by NicheNet v1; predicted
11. Cga (Glycoprotein hormones alpha chain): listed by NicheNet v1; predicted
12. Crh (Corticotropin-releasing hormone): listed by NicheNet v1; predicted
13. Fshb (Follitropin subunit beta): listed by NicheNet v1; predicted
14. Gcg (Pro-glucagon): listed by NicheNet v1; predicted
15. Ghrh (Somatoliberin): listed by NicheNet v1; predicted
16. Gip (Gastric inhibitory polypeptide): listed by NicheNet v1; predicted
17. Iapp (Islet amyloid polypeptide): listed by NicheNet v1; predicted
18. Insl3 (Insulin-like 3): listed by NicheNet v1; predicted
19. Lhb (Lutropin subunit beta): listed by NicheNet v1; predicted
20. Pomc (Pro-opiomelanocortin): listed by NicheNet v1; predicted
21. Pth (Parathyroid hormone): listed by NicheNet v1; predicted
22. Pthlh (Parathyroid hormone-related protein): listed by NicheNet v1; predicted
23. Rln1 (Prorelaxin 1): listed by NicheNet v1; predicted
24. Rln3 (Relaxin-3): listed by NicheNet v1; predicted
25. Sct (Secretin): listed by NicheNet v1; predicted
26. Slc29a1+Nt5e: listed by CellChatDB v2; Adenosine signalling; non-protein signaling; PMID 32514152
27. Slc29a2+Nt5e: listed by CellChatDB v2; Adenosine signalling; non-protein signaling; PMID 32514153
28. Slc29a3+Nt5e: listed by CellChatDB v2; Adenosine signalling; non-protein signaling; PMID 32514154
29. Slc29a4+Nt5e: listed by CellChatDB v2; Adenosine signalling; non-protein signaling; PMID 32514155
30. Tshb (Thyrotropin subunit beta): listed by NicheNet v1; predicted
31. Vip (VIP peptides): listed by NicheNet v1; predicted